Class: protein

Ligands:
- Endogenous: 2'3'-cGAMP (agonist; pKd 8.3-8.4; human; PMID 23747010)
- ADU-S100 (agonist; human; PMID 25959818)
- MK-2118 (agonist; pEC50 5.6; human)
- MSA-2 (agonist; pEC50 5.8; human; PMID 31820978)
- MSA-2 (agonist; pEC50 5.6; human)
- SNX281 (agonist; pIC50 5.4; human)
- STING agonist 2 (agonist, selective; pKd 8.8; human; PMID 30405246)
- STING agonist 3 (agonist, selective; human; PMID 30405246)
- ZSA-215 (agonist; pEC50 5.1; human; PMID 40442142)
- ZSA-215 (agonist; pEC50 5.5; human; PMID 40442142)
- compound 40 [PMID: 33470814] (agonist; pEC50 6.6; human; PMID 33470814)
- compound 53 [PMID: 33038794] (agonist; pEC50 6.7; human; PMID 33038794)
- cyclic di-GMP (agonist; mouse; PMID 21947006)
- diABZI-4 (agonist; human)
- ulevostinag (agonist; pKd 10.7; mouse; PMID 35332774)
- ulevostinag (agonist; pKd 8.5; human; PMID 35332774)
- ASF24 (antagonist; pIC50 6.3; human; PMID 41242038)
- H-151 (antagonist, inhibition; human; PMID 29973723)

Target: stimulator of interferon response cGAMP interactor 1
Family: Other pattern recognition receptors
Genes: human STING1; mouse Sting1; rat Sting1